Pathway figure: MTORC1/2 signaling pathways
Paper: mTOR Signaling: Roles in Hepatitis B Virus Infection and Hepatocellular Carcinoma. Ling Mei, et al. Int J Biol Sci. 2024;20(11). PMC11379076, F2
Candidate Homo sapiens genes, from OCR of the figure and alias matching: PTEN, PDK1, ULK1, ULK2, ATG13, TSC1, TSC2, RHEB, MLST8, DEPTOR

Caption: The mTORC1/2 signaling pathways. The receptor tyrosine kinases (RTKs)/PI3K/Akt signaling pathway, stimulated by growth factors, is pivotal to mTOR protein regulation. PI3K, typically maintained at a basal level, is activated to synthesize phosphatidylinositol 3,4,5-triphosphate (PIP3) from phosphatidylinositol 4,5-bisphosphate (PIP2). This process is counteracted by the tumor suppressor PTEN. PIP2 and PIP3 trigger AKT phosphorylation, leading to TSC2 inactivation and Rheb-GTP generation. Upon phosphorylation by mTORC1, ULK1/2 induces autophagy by phosphorylating Beclin-1
